Disease: Leukotriene C4 synthase deficiency
KEGG disease H02284
Category: Inherited metabolic disorder

Leukotriene C4 (LTC4) synthase deficiency is an inborn error of metabolism linked to a fatal developmental syndrome. It is characterised by severe muscular hypotonia, psychomotor retardation, failure to thrive, microcephaly, and the total absence of cysteinyl leukotrienes in body fluids.

## Genes
  LTC4S (leukotriene C4 synthase)

## Pathways
  Arachidonic acid metabolism (hsa00590)

## Classification
  Human diseases in ICD-11 classification > 05 Endocrine, nutritional or metabolic diseases > Metabolic disorders > Inborn errors of metabolism > 5C52  Inborn errors of lipid metabolism

## Cross-references
  ICD-11: 5C52.0Y
  MeSH: C565439
  OMIM: 614037

## References
  Mayatepek E and Flock B. Leukotriene C4-synthesis deficiency: a new inborn error of metabolism linked to a fatal developmental syndrome. Lancet 352:1514-7 (1998) PMID:9820300
  Mayatepek E et al. Defects in the synthesis of cysteinyl leukotrienes: a new group of inborn errors of metabolism. J Inherit Metab Dis 23:404-8 (2000) doi:10.1023/A:1005664204956
  Mayatepek E. Leukotriene C4 synthesis deficiency: a member of a probably underdiagnosed new group of neurometabolic diseases. Eur J Pediatr 159:811-8 (2000) doi:10.1007/s004310000601
